Glycine betaine synthesis: gbsA, gbsB (SMP0540545)

Organism: Bacillus subtilis (strain 168)
Category: Metabolite Pathway / Signaling

Summary:
The regulation of the gbsAB operon. The operon is inhibited by gbsR (HTH-type transcriptional repressor) and activated by high concentrations of choline. GbsR binds to the promoter preventing crp from binding and transcribing the operon. Choline is transported into the cell by the opuBB (Choline transport system permease protein) and opuC (opuCC, opuCD, opuCB, opuCA) transporters. Both of these transporters used ATP to bring in choline. When choline is in high concentration, it binds with gbsR causing conformational changes. These conformational changes prevent gbsR from binding to the promoter, allowing crp to transcribe the operon. The products of this operon are two enzymes: gbsA (Betaine aldehyde dehydrogenase) and gbsB (Choline dehydrogenase). Both enzymes are used in the two step process of breaking down choline to betaine. GbsB is used to break down choline to betaine aldehyde. GbsA is used to break down betaine aldehyde to betaine.

Genes in the diagram:
opuCA, gbsR, crp, opuBB, opuCD, opuCB, opuCC, gbsA

Compounds and other labels in the diagram:
Adenosine diphosphate; Adenosine triphosphate; Choline; Hydrogen; Hydrogen Ion; NAD; NADH; Promoter; Protein; terminator; Water; Betaine aldehyde

References:
PMID 24348917, PMID 23175650, PMID 29159878, PMID 8752328, PMID 32849357, PMID 32161752, PMID 9818351, PMID 6280141, PMID 6280140, PMID 9278503